# Methyldopa (USP)
KEGG drug D00405
Also called: Methyldopa hydrate (JP18); Aldomet (TN)

[Properties]
- Formula: (C10H13NO4)2. 3H2O
- Exact mass: 476.2006
- Mol weight: 476.47

[Efficacy]
- Antihypertensive, alpha2-Adrenergic receptor agonist

[Diseases]
- Hypertension

[Targets]
- ADRA2

[Pathways of the targets]
- cGMP-PKG signaling pathway (hsa04022)
- Neuroactive ligand-receptor interaction (hsa04080)

[Interactions]
- DDI search

[Class]
- Cardiovascular agent
- DG01738  Centrally-acting antiadrenergic
- DG01456  Adrenergic receptor agonist
- DG01450  alpha-Adrenergic receptor agonist
- DG01449  alpha2-Adrenergic receptor agonist
- DG01951  Catecholamine adrenergic receptor agonist
- DG01617  Catecholamine synthesis inhibitors
- DG03231  Antihypertensive

[Classification]
- Anatomical Therapeutic Chemical (ATC) classification > C CARDIOVASCULAR SYSTEM > C02 ANTIHYPERTENSIVES > C02A ANTIADRENERGIC AGENTS, CENTRALLY ACTING > C02AB Methyldopa > C02AB01 Methyldopa (levorotatory)
- USP drug classification > Cardiovascular Agents > Alpha-adrenergic Agonists > Methyldopa
- Therapeutic category of drugs in Japan > 2  Agents affecting individual organs > 21  Cardiovascular agents > 214  Antihypertensives > 2145  Methyldopas
- Drug groups > Cardiovascular agent > DG01738  Centrally-acting antiadrenergic > DG00248  Methyldopa (levorotatory)
- Drug groups > Cardiovascular agent > DG01456  Adrenergic receptor agonist > DG01450  alpha-Adrenergic receptor agonist > DG01449  alpha2-Adrenergic receptor agonist > DG00248  Methyldopa (levorotatory)
- Drug groups > Cardiovascular agent > DG01951  Catecholamine adrenergic receptor agonist > DG00248  Methyldopa (levorotatory)
- Drug groups > Cardiovascular agent > DG01617  Catecholamine synthesis inhibitors > DG00248  Methyldopa (levorotatory)
- Drug groups > Cardiovascular agent > DG03231  Antihypertensive > DG00248  Methyldopa (levorotatory)
- Drug classes > Cardiovascular agent > DG03231  Antihypertensive
- Target-based classification of drugs > G Protein-coupled receptors > Rhodopsin family > Adrenaline > ADRA2
- Drugs listed in the Japanese Pharmacopoeia > Chemicals

[Comment]
- Dopamine derivative
- Methyldopa is metabolited to alpha-Methylnorepinephrine which is agonist of alpha2 receptor.
- Peripheral aromatic L-amino acid decarboxylase inhibitors (DCI)
- Therapeutic category: 2145
- ATC code: C02AB01
- Chemical structure group: DG00248
- Product (DG00248): D00405<JP/US>

[Cross-references]
- CAS: 41372-08-1
- PubChem: 7847471
- LigandBox: D00405
- NIKKAJI: J244.493C
